Pathway figure: Regulation of YAP at the level of the extracellular matrix involves various proteins involved in stabilizing and activating YAP
Paper: Dysfunctional Mechanotransduction through the YAP/TAZ/Hippo Pathway as a Feature of Chronic Disease. Mathias Cobbaut, et al. Cells. 2020 Jan;9(1):151. PMC7016982, F1
Candidate Homo sapiens genes, from OCR of the figure and alias matching: PDLIM5, PDLIM7, SRC

Caption: The regulation of YAP at the level of the extracellular matrix involves various proteins involved in stabilizing and activating YAP. Integrins sense the external forces and transmit this signal to talin family members which allow YAP and accessory proteins to act as mechanosensors within the cell.
